S-phase kinase-associated protein 1
KEGG ortholog K03094
Symbol: SKP1, CBF3D

## Pathways
Polycomb repressive complex (map03083)
Cell cycle (map04110)
Cell cycle - yeast (map04111)
Oocyte meiosis (map04114)
Ubiquitin mediated proteolysis (map04120)
Protein processing in endoplasmic reticulum (map04141)
Wnt signaling pathway (map04310)
Hedgehog signaling pathway - fly (map04341)
TGF-beta signaling pathway (map04350)
Circadian rhythm (map04710)
Shigellosis (map05131)
Salmonella infection (map05132)
Human immunodeficiency virus 1 infection (map05170)
Pathways in cancer (map05200)

## Functional classification
KEGG Orthology (KO) > Brite Hierarchies > Protein families: genetic information processing > Membrane trafficking
KEGG Orthology (KO) > Brite Hierarchies > Protein families: genetic information processing > Ubiquitin system
KEGG Orthology (KO) > Brite Hierarchies > Protein families: genetic information processing > Chromosome and associated proteins
Membrane trafficking > Endosome - Lysosome transport > Acidification regulators > RAVE complex
Ubiquitin system > Ubiquitin ligases (E3) > Multi subunit type E3 > SCF complex > Adaptor protein
Ubiquitin system > Ubiquitin ligases (E3) > Multi subunit type E3 > Cul7 complex > Adaptor protein
Chromosome and associated proteins > Eukaryotic type > Histone modification proteins > Polycomb repressive complex (PRC) and associated proteins > Noncanonical PRC1 (PRC1.1)
Chromosome and associated proteins > Eukaryotic type > Centromeric chromatin formation proteins > Kinetochore proteins > CBF3 complex

## Genes in model organisms
Homo sapiens (human): SKP1
Mus musculus (house mouse): Skp1
Drosophila melanogaster (fruit fly): SkpC, SkpE, SkpF, SkpD, CG15800, SkpA, CG43089, SkpB
Caenorhabditis elegans (nematode): skr-17, skr-16, skr-12, skr-9, skr-13, skr-8, skr-3, skr-2, skr-1, skr-5, skr-15, skr-18, skr-21, skr-19, skr-20, skr-10, skr-6, skr-7, skr-14, skr-4
Saccharomyces cerevisiae (budding yeast): SKP1
Arabidopsis thaliana (thale cress): SK18, SK4, SKP1, SK19, SK14, SK16, MEO, SK3, SK8, SK7, SK9, SK10, SK15, SK6, SK13, SK5, SK11, SK12, AT5G42190
Rattus norvegicus (rat): Skp1
Danio rerio (zebrafish): skp1
Schizosaccharomyces pombe (fission yeast): skp1
Oryza sativa japonica (Japanese rice): 107275366, 107275430, 107275462, 107275506, 107275529, 107275695, 107275970, 107276398, 107277129, 107277355, 107278210, 107278737, 107281645, 107282017, 136351860, 4339908, 4343000, 4343962, 4343963, 4345419, 4346585, 4346586, 4346592, 4347721, 4348713, OsJ_33809

## Cross-references
COG: COG5201

## References
Petroski MD and Deshaies RJ. Function and regulation of cullin-RING ubiquitin ligases. Nat Rev Mol Cell Biol 6:9-20 (2005) doi:10.1038/nrm1547
Bai C et al. SKP1 connects cell cycle regulators to the ubiquitin proteolysis machinery through a novel motif, the F-box. Cell 86:263-74 (1996) PMID:8706131
